Organism: Homo sapiens
EC: 3.6.5.2
Location: Peripheral membrane protein; Peripheral membrane protein; Endoplasmic reticulum membrane; Golgi apparatus; Golgi stack membrane
General function: Involved in GTP binding
Specific function: Involved in transport from the endoplasmic reticulum to the Golgi apparatus. Activated by the guanine nucleotide exchange factor PREB. Involved in the selection of the protein cargo and the assembly of the COPII coat complex
Domains: Arf (PF00025)

Associated metabolites:
Guanosine triphosphate; Guanosine diphosphate; Guanosine monophosphate

Gene Ontology:
Component: cell part; intracellular
Function: nucleotide binding; gtp binding; guanyl ribonucleotide binding; guanyl nucleotide binding; binding; purine nucleotide binding
Process: establishment of localization; intracellular protein transport; protein transport; transport

References:
PMID 15489334, PMID 12692552, PMID 17309654, PMID 19274794

Protein: GTP-binding protein SAR1b (gene SAR1B, UniProt Q9Y6B6, HMDBP11451, locus 5q31.1); also called GTBPB, GTP-binding protein B